Syce1 (MGI:MGI:1921325)
GO-CAM causal activity model. Organism: Mus musculus.

Annotated activities:
- Syce1 acts causally upstream of or within synaptonemal complex assembly (occurs in testis; occurs in spermatocyte) [PMID 15944401]
- Syce1 has protein binding; input Syce2 [PMID 15944401]
- Syce1 has protein binding; input Syce1 [PMID 15944401]
- Syce1 has protein binding; input Sycp1; occurs in testis [PMID 16968740]
- Syce1 has protein binding; input Sycp1 [PMID 15944401]
Other statements:
- Syce1 (located in central element (part of oocyte)) [PMID 22164254]
- Syce1 (located in synaptonemal complex) [PMID 16968740]